Hemicellulose degradation: steps and enzymes across species

Class: Glycan metabolism. Curated in 2 organisms.

Members:
- Glycoside hydrolase CelB (EC 3.2.1.4, 3.2.1.8), 1 protein: Endohydrolysis of (1->4)-beta-D-glucosidic linkages in cellulose, lichenin and cereal beta-D-glucans.; Endohydrolysis of (1->4)-beta-D-xylosidic linkages in xylans.
- Endo-1,4-beta-xylanase B (EC 3.2.1.8), 1 protein: Endohydrolysis of (1->4)-beta-D-xylosidic linkages in xylans.
- Alpha-L-arabinofuranosidase C (EC 3.2.1.55), 1 protein: Hydrolysis of terminal non-reducing alpha-L-arabinofuranoside residues in alpha-L-arabinosides.
